006_13_26 CPC_metacentric_relaxed_MCF10A_chr19_PMP1_fortransition (Virtual Cell model, repository smgroves/VCell_Analysis)

cloned from '006_13_26 CPC_metacentric_relaxed_MCF10A_chr19_PMP1_fortransition' owned by user aca9pw
cloned from '01_06_26 CPC_metacentric_relaxed_MCF10A_chr19_PMP1_CPCactive_newKcat' owned by user smgroves
cloned from '01_03_26 CPC_metacentric_relaxed_MCF10A_chr19_PMP1_CPCactive' owned by user aca9pw
cloned from '06_21_25 CPC_metacentric_relaxed_model' owned by user 234.rosee
cloned from '02_24_25 CPC_metacentric_relaxed_model' owned by user aca9pw
cloned from '10_16_23_CPC_relaxed_RefModel_128x64' owned by user smgroves
cloned from '08_21_23_CPC_relaxed_RefModel_Mps1_phos_Plk1a transactiv' owned by user aca9pw
cloned from 'sam_07_31_23_CPC_model_relaxed_IX_hdiffusion_LineGeometry_.01um' owned by user sampresman
cloned from '07_31_23_CPC_model_relaxed_IX_hdiffusion_LineGeometry_.02um_dslow' owned by user aca9pw
cloned from 'sam_07_17_23_CPC_model_relaxed_IX_hdiffusion_LineGeometry_.02um' owned by user sampresman
cloned from '06_14_23_CPC_model_relaxed_IX_kpps' owned by user aca9pw

Compartments: chr; void

Species
- HASPINi [chr]: initial (HASPIN_ic * ((x >= L_has_x3) && (x <= R_has_x4)))
- HASPINa [chr]: initial 0
- PLK1a [chr]: initial (PLK1_ic * PLK1a_frac)
- H3 [chr]: initial ((Histone_ic * ((y < kin_y1) || (y > kin_y2))) + ((Histone_ic * Histone_densadj) * ((y >= kin_y1) && (y <= kin_y2))))
- pH3 [chr]: initial 0
- pKNL1 [chr]: initial 0
- BUB1a [chr]: initial BUB1_ic
- H2A [chr]: initial ((Histone_ic * Havail_arms * ((y < kin_y1) || (y > kin_y2))) + ((Histone_ic * Histone_densadj * Havail_cent) * ((y >= kin_y1) && (y <= kin_y2))))
- pH2A [chr]: initial 0
- SGO1 [chr]: initial (SGO1_ic - (CPC_ic * prebound_frac))
- pH2A_SGO1 [chr]: initial 0
- CPCi [chr]: initial ((CPC_ic - (CPC_ic * prebound_frac)) * CPCi_frac)
- pH3_CPCi [chr]: initial 0
- pH2A_SGO1_CPCi [chr]: initial 0
- CPCa [chr]: initial ((CPC_ic - (CPC_ic * prebound_frac)) * CPCa_frac)
- pH3_CPCa [chr]: initial 0
- pH2A_SGO1_CPCa [chr]: initial 0
- PLK1i [chr]: initial (PLK1_ic * PLK1i_frac)
- TTKi [chr]: initial (TTK_ic * TTKi_frac)
- pTTKi [chr]: initial 0
- TTKa [chr]: initial (TTK_ic * TTKa_frac)
- pTTKa [chr]: initial 0
- NDC80 [chr]: initial (NDC80_ic * (((x >= R_kin_x1) && (x <= R_kin_x2) && (y >= kin_y1) && (y <= kin_y2)) || ((x >= L_kin_x1) && (x <= L_kin_x2) && (y >= kin_y1) && (y <= kin_y2))))
- pNDC80 [chr]: initial 0
- NDC80_TTKi [chr]: initial 0
- NDC80_pTTKi [chr]: initial 0
- pNDC80_TTKi [chr]: initial 0
- pNDC80_pTTKi [chr]: initial 0
- NDC80_TTKa [chr]: initial 0
- NDC80_pTTKa [chr]: initial 0
- pNDC80_TTKa [chr]: initial 0
- pNDC80_pTTKa [chr]: initial 0
- KNL1 [chr]: initial (KNL1_ic * (((x >= R_kin_x1) && (x <= R_kin_x2) && (y >= kin_y1) && (y <= kin_y2)) || ((x >= L_kin_x1) && (x <= L_kin_x2) && (y >= kin_y1) && (y <= kin_y2))))
- SGO1_CPCi [chr]: initial (CPC_ic * prebound_frac * CPCi_frac)
- SGO1_CPCa [chr]: initial (CPC_ic * prebound_frac * CPCa_frac)
- H3_CPCi [chr]: initial 0
- H3_CPCa [chr]: initial 0
- I [chr]: initial ((Histone_ic * I_arms * ((y < kin_y1) || (y > kin_y2))) + ((Histone_ic * I_cent) * ((y >= kin_y1) && (y <= kin_y2))))
- H3S10rep [chr]: initial Histone_ic
- pH3S10rep [chr]: initial 0
- pKNL1_bub1a [chr]: initial 0
- BUB1a_pknl1 [chr]: initial 0

Reactions
1. HASPIN_activation_PLK1a: HASPINi [chr] => HASPINa [chr]
   modifier: PLK1a [chr]
   rate = ((Vmax * HASPINi) / (Km + HASPINi))
   with Km = KmPLK1 uM, Vmax = (kcatPLK1 * PLK1a) uM.s-1
   in chr
2. HASPIN_deactivation: HASPINa [chr] => HASPINi [chr]
   rate = ((Kf * HASPINa) - (Kr * HASPINi))
   with Kf = (kpp * vcell_upscaling) s-1, Kr = 0 s-1
   in chr
3. H3_phos_HASPINa: H3 [chr] <=> pH3 [chr]
   modifier: HASPINa [chr]
   rate = ((Vmax * H3) / (Km + H3))
   with Km = KmH3 uM, Vmax = (kcat * HASPINa) uM.s-1, kcat = (kcatH3 * vcell_upscaling) s-1, KmH3 = 2.391 uM
   in chr
4. pH3_dephos: pH3 [chr] => H3 [chr]
   rate = ((Kf * pH3) - (Kr * H3))
   with Kf = (kpp * vcell_upscaling) s-1, Kr = 0 s-1
   in chr
5. pKNL1_BUB1a_binding: pKNL1 [chr] + BUB1a [chr] => pKNL1_bub1a [chr] + BUB1a_pknl1 [chr]
   rate = (((Kf * pKNL1) * BUB1a) - ((Kr * pKNL1_bub1a) * BUB1a_pknl1))
   with Kf = kbind s-1.uM-1, Kr = 0 s-1.uM-1
   in chr
6. H2A_phos_BUB1a: H2A [chr] <=> pH2A [chr]
   modifiers: I [chr], BUB1a [chr]
   rate = ((Vmax * H2A) / (Km_app + H2A))
   with Km_app = (KmH2AH3 * (1.0 + (I / KiacH2A))) uM, Vmax = (kcatH2AH3 * BUB1a) uM.s-1
   in chr
7. pH2A_dephos: pH2A [chr] => H2A [chr]
   rate = ((Kf * pH2A) - (Kr * H2A))
   with Kf = (kpp * vcell_upscaling) s-1, Kr = 0 s-1
   in chr
8. BUB1a:pknl1_unbinding: BUB1a_pknl1 [chr] => BUB1a [chr]
   rate = ((Kf * BUB1a_pknl1) - (Kr * BUB1a))
   with Kf = ((kbind * Kd) * vcell_upscaling) s-1, Kr = 0 s-1, Kd = 0.2 uM
   in chr
9. pH2A_SGO1_binding: pH2A [chr] + SGO1 [chr] <=> pH2A_SGO1 [chr]
   rate = (((Kf * pH2A) * SGO1) - (Kr * pH2A_SGO1))
   with Kf = kbind s-1.uM-1, Kr = ((Kf * KdpH2ASgo1) * vcell_upscaling) s-1
   in chr
10. pH3_CPCi_binding: CPCi [chr] + pH3 [chr] <=> pH3_CPCi [chr]
   rate = (((Kf * CPCi) * pH3) - (Kr * pH3_CPCi))
   with Kf = kbind s-1.uM-1, Kr = ((Kf * KdpH3) * vcell_upscaling) s-1
   in chr
11. pH2A:SGO1_CPCi_binding: CPCi [chr] + pH2A_SGO1 [chr] <=> pH2A_SGO1_CPCi [chr]
   rate = (((Kf * CPCi) * pH2A_SGO1) - (Kr * pH2A_SGO1_CPCi))
   with Kf = kbind s-1.uM-1, Kr = ((Kf * KdSgo1) * vcell_upscaling) s-1
   in chr
12. CPC_cis_activation: CPCi [chr] <=> CPCa [chr]
   rate = ((Kf * CPCi) - (Kr * CPCa))
   with Kf = kcisCPC s-1, Kr = kppCPC s-1
   in chr
13. pH3:CPC_cis_activation: pH3_CPCi [chr] <=> pH3_CPCa [chr]
   rate = ((Kf * pH3_CPCi) - (Kr * pH3_CPCa))
   with Kf = (kcisCPC * vcell_upscaling) s-1, Kr = (kppCPC * vcell_upscaling) s-1
   in chr
14. pH2A:SGO1:CPC_cis_activation: pH2A_SGO1_CPCi [chr] <=> pH2A_SGO1_CPCa [chr]
   rate = ((Kf * pH2A_SGO1_CPCi) - (Kr * pH2A_SGO1_CPCa))
   with Kf = (kcisCPC * vcell_upscaling) s-1, Kr = (kppCPC * vcell_upscaling) s-1
   in chr
15. CPC_trans_activation_panCPCa: CPCi [chr] <=> CPCa [chr]
   modifiers: H3_CPCa [chr], pH3_CPCa [chr], SGO1_CPCa [chr], pH2A_SGO1_CPCa [chr]
   rate = ((Vmax * CPCi) / (Km + CPCi))
   with Km = (KmCPC * vcell_upscaling) uM, Vmax = (kcatCPC * (CPCa + (H3_CPCa * vcell_upscaling) + (pH3_CPCa * vcell_upscaling) + SGO1_CPCa + (pH2A_SGO1_CPCa * vcell_upscaling))) uM.s-1
   in chr
16. pH3:CPC_trans_activation_panCPCa: pH3_CPCi [chr] <=> pH3_CPCa [chr]
   modifiers: CPCa [chr], H3_CPCa [chr], SGO1_CPCa [chr], pH2A_SGO1_CPCa [chr]
   rate = ((Vmax * pH3_CPCi) / (Km + pH3_CPCi))
   with Km = KmCPC uM, Vmax = (kcatCPC * (CPCa + (H3_CPCa * vcell_upscaling) + (pH3_CPCa * vcell_upscaling) + SGO1_CPCa + (pH2A_SGO1_CPCa * vcell_upscaling))) uM.s-1
   in chr
17. pH2A:SGO1:CPC_trans_activation_panCPCa: pH2A_SGO1_CPCi [chr] <=> pH2A_SGO1_CPCa [chr]
   modifiers: CPCa [chr], H3_CPCa [chr], pH3_CPCa [chr], SGO1_CPCa [chr]
   rate = ((Vmax * pH2A_SGO1_CPCi) / (Km + pH2A_SGO1_CPCi))
   with Km = KmCPC uM, Vmax = (kcatCPC * (CPCa + (H3_CPCa * vcell_upscaling) + (pH3_CPCa * vcell_upscaling) + SGO1_CPCa + (pH2A_SGO1_CPCa * vcell_upscaling))) uM.s-1
   in chr
18. pH3_CPCa_binding: CPCa [chr] + pH3 [chr] <=> pH3_CPCa [chr]
   rate = (((Kf * CPCa) * pH3) - (Kr * pH3_CPCa))
   with Kf = kbind s-1.uM-1, Kr = ((Kf * KdpH3) * vcell_upscaling) s-1
   in chr
19. pH2A:SGO1_CPCa_binding: pH2A_SGO1 [chr] + CPCa [chr] <=> pH2A_SGO1_CPCa [chr]
   rate = (((Kf * pH2A_SGO1) * CPCa) - (Kr * pH2A_SGO1_CPCa))
   with Kf = kbind s-1.uM-1, Kr = ((Kf * KdSgo1) * vcell_upscaling) s-1
   in chr
20. PLK1_activation_panCPCa: PLK1i [chr] <=> PLK1a [chr]
   modifiers: CPCa [chr], H3_CPCa [chr], pH3_CPCa [chr], SGO1_CPCa [chr], pH2A_SGO1_CPCa [chr]
   rate = ((Vmax * PLK1i) / (Km + PLK1i))
   with Km = (KmCPCsub * vcell_upscaling) uM, Vmax = (kcatCPCsub * (CPCa + (H3_CPCa * vcell_upscaling) + (pH3_CPCa * vcell_upscaling) + SGO1_CPCa + (pH2A_SGO1_CPCa * vcell_upscaling))) uM.s-1
   in chr
21. PLK1_deactivation: PLK1a [chr] => PLK1i [chr]
   rate = ((Kf * PLK1a) - (Kr * PLK1i))
   with Kf = kpp s-1, Kr = 0 s-1
   in chr
22. TTKi_phos_panCPCa: TTKi [chr] <=> pTTKi [chr]
   modifiers: CPCa [chr], H3_CPCa [chr], pH3_CPCa [chr], SGO1_CPCa [chr], pH2A_SGO1_CPCa [chr]
   rate = ((Vmax * TTKi) / (Km + TTKi))
   with Km = (KmCPCsub * vcell_upscaling) uM, Vmax = (kcatCPCsub * (CPCa + (H3_CPCa * vcell_upscaling) + (pH3_CPCa * vcell_upscaling) + SGO1_CPCa + (pH2A_SGO1_CPCa * vcell_upscaling))) uM.s-1
   in chr
23. pTTKi_dephos: pTTKi [chr] => TTKi [chr]
   rate = ((Kf * pTTKi) - (Kr * TTKi))
   with Kf = kpp s-1, Kr = 0 s-1
   in chr
24. TTKa_phos_panCPCa: TTKa [chr] <=> pTTKa [chr]
   modifiers: CPCa [chr], H3_CPCa [chr], pH3_CPCa [chr], SGO1_CPCa [chr], pH2A_SGO1_CPCa [chr]
   rate = ((Vmax * TTKa) / (Km + TTKa))
   with Km = (KmCPCsub * vcell_upscaling) uM, Vmax = (kcatCPCsub * (CPCa + (H3_CPCa * vcell_upscaling) + (pH3_CPCa * vcell_upscaling) + SGO1_CPCa + (pH2A_SGO1_CPCa * vcell_upscaling))) uM.s-1
   in chr
25. pTTKa_dephos: pTTKa [chr] => TTKa [chr]
   rate = ((Kf * pTTKa) - (Kr * TTKa))
   with Kf = kpp s-1, Kr = 0 s-1
   in chr
26. NDC80_phos_panCPCa: NDC80 [chr] <=> pNDC80 [chr]
   modifiers: CPCa [chr], H3_CPCa [chr], pH3_CPCa [chr], SGO1_CPCa [chr], pH2A_SGO1_CPCa [chr]
   rate = ((Vmax * NDC80) / (Km + NDC80))
   with Km = KmCPCsub uM, Vmax = (kcatCPCsub * (CPCa + (H3_CPCa * vcell_upscaling) + (pH3_CPCa * vcell_upscaling) + SGO1_CPCa + (pH2A_SGO1_CPCa * vcell_upscaling))) uM.s-1
   in chr
27. pNDC80_dephos: pNDC80 [chr] => NDC80 [chr]
   rate = ((Kf * pNDC80) - (Kr * NDC80))
   with Kf = (kppKT * vcell_upscaling) s-1, Kr = 0 s-1
   in chr
28. NDC80_TTKi_binding: NDC80 [chr] + TTKi [chr] <=> NDC80_TTKi [chr]
   rate = (((Kf * NDC80) * TTKi) - (Kr * NDC80_TTKi))
   with Kf = kbind s-1.uM-1, Kr = ((Kf * KdNDC80TTK) * vcell_upscaling) s-1
   in chr
29. NDC80_pTTKi_binding: NDC80 [chr] + pTTKi [chr] <=> NDC80_pTTKi [chr]
   rate = (((Kf * NDC80) * pTTKi) - (Kr * NDC80_pTTKi))
   with Kf = kbind s-1.uM-1, Kr = ((Kf * KdNDC80pTTK) * vcell_upscaling) s-1
   in chr
30. pNDC80_TTKi_binding: pNDC80 [chr] + TTKi [chr] <=> pNDC80_TTKi [chr]
   rate = (((Kf * pNDC80) * TTKi) - (Kr * pNDC80_TTKi))
   with Kf = kbind s-1.uM-1, Kr = ((Kf * KdNDC80TTK * phiNdc80) * vcell_upscaling) s-1
   in chr
31. pNDC80_pTTKi_binding: pNDC80 [chr] + pTTKi [chr] <=> pNDC80_pTTKi [chr]
   rate = (((Kf * pNDC80) * pTTKi) - (Kr * pNDC80_pTTKi))
   with Kf = kbind s-1.uM-1, Kr = ((Kf * KdNDC80pTTK * phiNdc80) * vcell_upscaling) s-1
   in chr
32. NDC80_TTKa_binding: NDC80 [chr] + TTKa [chr] <=> NDC80_TTKa [chr]
   rate = (((Kf * NDC80) * TTKa) - (Kr * NDC80_TTKa))
   with Kf = kbind s-1.uM-1, Kr = ((Kf * KdNDC80TTK) * vcell_upscaling) s-1
   in chr
33. NDC80_pTTKa_binding: NDC80 [chr] + pTTKa [chr] <=> NDC80_pTTKa [chr]
   rate = (((Kf * NDC80) * pTTKa) - (Kr * NDC80_pTTKa))
   with Kf = kbind s-1.uM-1, Kr = ((Kf * KdNDC80pTTK) * vcell_upscaling) s-1
   in chr
34. pNDC80_TTKa_binding: pNDC80 [chr] + TTKa [chr] <=> pNDC80_TTKa [chr]
   rate = (((Kf * pNDC80) * TTKa) - (Kr * pNDC80_TTKa))
   with Kf = kbind s-1.uM-1, Kr = ((Kf * KdNDC80TTK * phiNdc80) * vcell_upscaling) s-1
   in chr
35. pNDC80_pTTKa_binding: pNDC80 [chr] + pTTKa [chr] <=> pNDC80_pTTKa [chr]
   rate = (((Kf * pNDC80) * pTTKa) - (Kr * pNDC80_pTTKa))
   with Kf = kbind s-1.uM-1, Kr = ((Kf * KdNDC80pTTK * phiNdc80) * vcell_upscaling) s-1
   in chr
36. NDC80:TTK_cis_activation: NDC80_TTKi [chr] <=> NDC80_TTKa [chr]
   rate = ((Kf * NDC80_TTKi) - (Kr * NDC80_TTKa))
   with Kf = (kcisTTK * vcell_upscaling) s-1, Kr = (kppKT * vcell_upscaling) s-1
   in chr
37. pNDC80:TTK_cis_activation: pNDC80_TTKi [chr] <=> pNDC80_TTKa [chr]
   rate = ((Kf * pNDC80_TTKi) - (Kr * pNDC80_TTKa))
   with Kf = (kcisTTK * vcell_upscaling) s-1, Kr = (kppKT * vcell_upscaling) s-1
   in chr
38. NDC80:pTTK_cis_activation: pNDC80_pTTKi [chr] <=> pNDC80_pTTKa [chr]
   rate = ((Kf * pNDC80_pTTKi) - (Kr * pNDC80_pTTKa))
   with Kf = (kcisTTK * vcell_upscaling) s-1, Kr = (kppKT * vcell_upscaling) s-1
   in chr
39. pNDC80:pTTK_cis_activation: pNDC80_pTTKi [chr] <=> pNDC80_pTTKa [chr]
   rate = ((Kf * pNDC80_pTTKi) - (Kr * pNDC80_pTTKa))
   with Kf = (kcisTTK * vcell_upscaling) s-1, Kr = (kppKT * vcell_upscaling) s-1
   in chr
40. NDC80:TTK_trans_activation: NDC80_TTKi [chr] <=> NDC80_TTKa [chr]
   modifiers: TTKa [chr], pTTKa [chr], NDC80_pTTKa [chr], pNDC80_TTKa [chr], pNDC80_pTTKa [chr]
   rate = ((Vmax * NDC80_TTKi) / (Km + NDC80_TTKi))
   with Km = KmTTK uM, Vmax = (kcatTTK * (TTKa + pTTKa + (NDC80_TTKa * vcell_upscaling) + (NDC80_pTTKa * vcell_upscaling) + (pNDC80_TTKa * vcell_upscaling) + (pNDC80_pTTKa * vcell_upscaling))) uM.s-1
   in chr
41. pNDC80:TTK_trans_activation: pNDC80_TTKi [chr] <=> pNDC80_TTKa [chr]
   modifiers: TTKa [chr], pTTKa [chr], NDC80_TTKa [chr], NDC80_pTTKa [chr], pNDC80_pTTKa [chr]
   rate = ((Vmax * pNDC80_TTKi) / (Km + pNDC80_TTKi))
   with Km = KmTTK uM, Vmax = (kcatTTK * (TTKa + pTTKa + (NDC80_TTKa * vcell_upscaling) + (NDC80_pTTKa * vcell_upscaling) + (pNDC80_TTKa * vcell_upscaling) + (pNDC80_pTTKa * vcell_upscaling))) uM.s-1
   in chr
42. NDC80:pTTK_trans_activation: NDC80_pTTKi [chr] <=> NDC80_pTTKa [chr]
   modifiers: TTKa [chr], pTTKa [chr], NDC80_TTKa [chr], pNDC80_TTKa [chr], pNDC80_pTTKa [chr]
   rate = ((Vmax * NDC80_pTTKi) / (Km + NDC80_pTTKi))
   with Km = KmTTK uM, Vmax = (kcatTTK * (TTKa + pTTKa + (NDC80_TTKa * vcell_upscaling) + (NDC80_pTTKa * vcell_upscaling) + (pNDC80_TTKa * vcell_upscaling) + (pNDC80_pTTKa * vcell_upscaling))) uM.s-1
   in chr
43. pNDC80:pTTK_trans_activation: pNDC80_pTTKi [chr] <=> pNDC80_pTTKa [chr]
   modifiers: TTKa [chr], pTTKa [chr], NDC80_TTKa [chr], NDC80_pTTKa [chr], pNDC80_TTKa [chr]
   rate = ((Vmax * pNDC80_pTTKi) / (Km + pNDC80_pTTKi))
   with Km = KmTTK uM, Vmax = (kcatTTK * (TTKa + pTTKa + (NDC80_TTKa * vcell_upscaling) + (NDC80_pTTKa * vcell_upscaling) + (pNDC80_TTKa * vcell_upscaling) + (pNDC80_pTTKa * vcell_upscaling))) uM.s-1
   in chr
44. KNL1_phos_panTTK: KNL1 [chr] <=> pKNL1 [chr]
   modifiers: TTKa [chr], pTTKa [chr], NDC80_TTKa [chr], NDC80_pTTKa [chr], pNDC80_TTKa [chr], pNDC80_pTTKa [chr]
   rate = ((Vmax * KNL1) / (Km + KNL1))
   with Km = kmTTKsub uM, Vmax = (kcatTTKsub * (TTKa + pTTKa + (NDC80_TTKa * vcell_upscaling) + (NDC80_pTTKa * vcell_upscaling) + (pNDC80_TTKa * vcell_upscaling) + (pNDC80_pTTKa * vcell_upscaling))) uM.s-1
   in chr
45. pKNL1_dephos: pKNL1 [chr] => KNL1 [chr]
   rate = ((Kf * pKNL1) - (Kr * KNL1))
   with Kf = (kppKT * vcell_upscaling) s-1, Kr = 0 s-1
   in chr
46. TTK_cis_activation: TTKi [chr] <=> TTKa [chr]
   rate = ((Kf * TTKi) - (Kr * TTKa))
   with Kf = kcisTTK s-1, Kr = kpp s-1
   in chr
47. pTTK_cis_activation: pTTKi [chr] <=> pTTKa [chr]
   rate = ((Kf * pTTKi) - (Kr * pTTKa))
   with Kf = kcisTTK s-1, Kr = kpp s-1
   in chr
48. TTKi_phos_PLK1a: TTKi [chr] <=> pTTKi [chr]
   modifier: PLK1a [chr]
   rate = ((Vmax * TTKi) / (Km + TTKi))
   with Km = (KmPLK1 * vcell_upscaling) uM, Vmax = (kcatPLK1 * PLK1a) uM.s-1
   in chr
49. TTKa_phos_PLK1a: TTKa [chr] <=> pTTKa [chr]
   modifier: PLK1a [chr]
   rate = ((Vmax * TTKa) / (Km + TTKa))
   with Km = (KmPLK1 * vcell_upscaling) uM, Vmax = (kcatPLK1 * PLK1a) uM.s-1
   in chr
50. TTK_trans_activation: TTKi [chr] <=> TTKa [chr]
   modifiers: pTTKa [chr], NDC80_TTKa [chr], NDC80_pTTKa [chr], pNDC80_TTKa [chr], pNDC80_pTTKa [chr]
   rate = ((Vmax * TTKi) / (Km + TTKi))
   with Km = (KmTTK * vcell_upscaling) uM, Vmax = (kcatTTK * (TTKa + pTTKa + (NDC80_TTKa * vcell_upscaling) + (NDC80_pTTKa * vcell_upscaling) + (pNDC80_TTKa * vcell_upscaling) + (pNDC80_pTTKa * vcell_upscaling))) uM.s-1
   in chr
51. pTTK_trans_activation: pTTKi [chr] <=> pTTKa [chr]
   modifiers: TTKa [chr], NDC80_TTKa [chr], NDC80_pTTKa [chr], pNDC80_TTKa [chr], pNDC80_pTTKa [chr]
   rate = ((Vmax * pTTKi) / (Km + pTTKi))
   with Km = (KmTTK * vcell_upscaling) uM, Vmax = (kcatTTK * (TTKa + pTTKa + (NDC80_TTKa * vcell_upscaling) + (NDC80_pTTKa * vcell_upscaling) + (pNDC80_TTKa * vcell_upscaling) + (pNDC80_pTTKa * vcell_upscaling))) uM.s-1
   in chr
52. KNL1_phos_PLK1a: KNL1 [chr] <=> pKNL1 [chr]
   modifier: PLK1a [chr]
   rate = ((Vmax * KNL1) / (Km + KNL1))
   with Km = Kmplk1 uM, Vmax = (kcatplk1 * PLK1a) uM.s-1
   in chr
53. HASPIN_activation_panCPCa: HASPINi [chr] <=> HASPINa [chr]
   modifiers: CPCa [chr], H3_CPCa [chr], pH3_CPCa [chr], SGO1_CPCa [chr], pH2A_SGO1_CPCa [chr]
   rate = ((Vmax * HASPINi) / (Km + HASPINi))
   with Km = KmCPCsub uM, Vmax = (kcatCPCsub * (CPCa + (H3_CPCa * vcell_upscaling) + (pH3_CPCa * vcell_upscaling) + SGO1_CPCa + (pH2A_SGO1_CPCa * vcell_upscaling))) uM.s-1
   in chr
54. SGO1_CPCi_binding: SGO1 [chr] + CPCi [chr] <=> SGO1_CPCi [chr]
   rate = (((Kf * SGO1) * CPCi) - (Kr * SGO1_CPCi))
   with Kf = (kbind * vcell_downscaling) s-1.uM-1, Kr = (Kf * KdSgo1) s-1
   in chr
55. SGO1:CPCi_pH2A_binding: SGO1_CPCi [chr] + pH2A [chr] <=> pH2A_SGO1_CPCi [chr]
   rate = (((Kf * SGO1_CPCi) * pH2A) - (Kr * pH2A_SGO1_CPCi))
   with Kf = kbind s-1.uM-1, Kr = ((Kf * KdpH2ASgo1) * vcell_upscaling) s-1
   in chr
56. SGO1_CPCa_binding: SGO1 [chr] + CPCa [chr] <=> SGO1_CPCa [chr]
   rate = (((Kf * SGO1) * CPCa) - (Kr * SGO1_CPCa))
   with Kf = (kbind * vcell_downscaling) s-1.uM-1, Kr = (Kf * KdSgo1) s-1
   in chr
57. SGO1:CPCa_pH2A_binding: SGO1_CPCa [chr] + pH2A [chr] <=> pH2A_SGO1_CPCa [chr]
   rate = (((Kf * SGO1_CPCa) * pH2A) - (Kr * pH2A_SGO1_CPCa))
   with Kf = kbind s-1.uM-1, Kr = ((Kf * KdpH2ASgo1) * vcell_upscaling) s-1
   in chr
58. SGO1:CPC_cis_activation: SGO1_CPCi [chr] <=> SGO1_CPCa [chr]
   rate = ((Kf * SGO1_CPCi) - (Kr * SGO1_CPCa))
   with Kf = kcisCPC s-1, Kr = kppCPC s-1
   in chr
59. SGO1:CPC_trans_activation_panCPCa: SGO1_CPCi [chr] <=> SGO1_CPCa [chr]
   modifiers: CPCa [chr], H3_CPCa [chr], pH3_CPCa [chr], pH2A_SGO1_CPCa [chr]
   rate = ((Vmax * SGO1_CPCi) / (Km + SGO1_CPCi))
   with Km = (KmCPC * vcell_upscaling) uM, Vmax = (kcatCPC * (CPCa + (H3_CPCa * vcell_upscaling) + (pH3_CPCa * vcell_upscaling) + SGO1_CPCa + (pH2A_SGO1_CPCa * vcell_upscaling))) uM.s-1
   in chr
60. H3_CPCi_binding: H3 [chr] + CPCi [chr] <=> H3_CPCi [chr]
   rate = (((Kf * H3) * CPCi) - (Kr * H3_CPCi))
   with Kf = kbind s-1.uM-1, Kr = ((Kf * KdH3) * vcell_upscaling) s-1
   in chr
61. H3:CPC_cis_activation: H3_CPCi [chr] <=> H3_CPCa [chr]
   rate = ((Kf * H3_CPCi) - (Kr * H3_CPCa))
   with Kf = (kcisCPC * vcell_upscaling) s-1, Kr = (kppCPC * vcell_upscaling) s-1
   in chr
62. H3:CPC_trans_activation_panCPCa: H3_CPCi [chr] <=> H3_CPCa [chr]
   modifiers: CPCa [chr], pH3_CPCa [chr], SGO1_CPCa [chr], pH2A_SGO1_CPCa [chr]
   rate = ((Vmax * H3_CPCi) / (Km + H3_CPCi))
   with Km = KmCPC uM, Vmax = (kcatCPC * (CPCa + (H3_CPCa * vcell_upscaling) + (pH3_CPCa * vcell_upscaling) + SGO1_CPCa + (pH2A_SGO1_CPCa * vcell_upscaling))) uM.s-1
   in chr
63. H3_CPCa_binding: H3 [chr] + CPCa [chr] <=> H3_CPCa [chr]
   rate = (((Kf * H3) * CPCa) - (Kr * H3_CPCa))
   with Kf = kbind s-1.uM-1, Kr = ((Kf * KdH3) * vcell_upscaling) s-1
   in chr
64. NDC80:TTKi_phos_panCPCa: NDC80_TTKi [chr] <=> pNDC80_TTKi [chr]
   modifiers: CPCa [chr], H3_CPCa [chr], pH3_CPCa [chr], SGO1_CPCa [chr], pH2A_SGO1_CPCa [chr]
   rate = ((Vmax * NDC80_TTKi) / (Km + NDC80_TTKi))
   with Km = KmCPCsub uM, Vmax = (kcatCPCsub * (CPCa + (H3_CPCa * vcell_upscaling) + (pH3_CPCa * vcell_upscaling) + SGO1_CPCa + (pH2A_SGO1_CPCa * vcell_upscaling))) uM.s-1
   in chr
65. NDC80:pTTKi_phos_panCPCa: NDC80_pTTKi [chr] <=> pNDC80_pTTKi [chr]
   modifiers: CPCa [chr], H3_CPCa [chr], pH3_CPCa [chr], SGO1_CPCa [chr], pH2A_SGO1_CPCa [chr]
   rate = ((Vmax * NDC80_pTTKi) / (Km + NDC80_pTTKi))
   with Km = KmCPCsub uM, Vmax = (kcatCPCsub * (CPCa + (H3_CPCa * vcell_upscaling) + (pH3_CPCa * vcell_upscaling) + SGO1_CPCa + (pH2A_SGO1_CPCa * vcell_upscaling))) uM.s-1
   in chr
66. NDC80:pTTKa_phos_panCPCa: NDC80_pTTKa [chr] <=> pNDC80_pTTKa [chr]
   modifiers: CPCa [chr], H3_CPCa [chr], pH3_CPCa [chr], SGO1_CPCa [chr], pH2A_SGO1_CPCa [chr]
   rate = ((Vmax * NDC80_pTTKa) / (Km + NDC80_pTTKa))
   with Km = KmCPCsub uM, Vmax = (kcatCPCsub * (CPCa + (H3_CPCa * vcell_upscaling) + (pH3_CPCa * vcell_upscaling) + SGO1_CPCa + (pH2A_SGO1_CPCa * vcell_upscaling))) uM.s-1
   in chr
67. pNDC80:TTKi_dephos: pNDC80_TTKi [chr] => NDC80_TTKi [chr]
   rate = ((Kf * pNDC80_TTKi) - (Kr * NDC80_TTKi))
   with Kf = (kppKT * vcell_upscaling) s-1, Kr = 0 s-1
   in chr
68. NDC80:TTKi_phosalt_panCPCa: NDC80_TTKi [chr] <=> NDC80_pTTKi [chr]
   modifiers: CPCa [chr], H3_CPCa [chr], pH3_CPCa [chr], SGO1_CPCa [chr], pH2A_SGO1_CPCa [chr]
   rate = ((Vmax * NDC80_TTKi) / (Km + NDC80_TTKi))
   with Km = KmCPCsub uM, Vmax = (kcatCPCsub * (CPCa + (H3_CPCa * vcell_upscaling) + (pH3_CPCa * vcell_upscaling) + SGO1_CPCa + (pH2A_SGO1_CPCa * vcell_upscaling))) uM.s-1
   in chr
69. NDC80:pTTKi_dephos: NDC80_pTTKi [chr] => NDC80_TTKi [chr]
   rate = ((Kf * NDC80_pTTKi) - (Kr * NDC80_TTKi))
   with Kf = (kppKT * vcell_upscaling) s-1, Kr = 0 s-1
   in chr
70. NDC80:TTKi_phos_PLK1a: NDC80_TTKi [chr] <=> NDC80_pTTKi [chr]
   modifier: PLK1a [chr]
   rate = ((Vmax * NDC80_TTKi) / (Km + NDC80_TTKi))
   with Km = KmPLK1 uM, Vmax = (kcatPLK1 * PLK1a) uM.s-1
   in chr
71. pNDC80:pTTKi_dephos: pNDC80_pTTKi [chr] => NDC80_pTTKi [chr]
   rate = ((Kf * pNDC80_pTTKi) - (Kr * NDC80_pTTKi))
   with Kf = (kppKT * vcell_upscaling) s-1, Kr = 0 s-1
   in chr
72. pNDC80:pTTKi_dephosalt: pNDC80_pTTKi [chr] => pNDC80_TTKi [chr]
   rate = ((Kf * pNDC80_pTTKi) - (Kr * pNDC80_TTKi))
   with Kf = (kppKT * vcell_upscaling) s-1, Kr = 0 s-1
   in chr
73. pNDC80:TTKa_dephos: pNDC80_TTKa [chr] => NDC80_TTKa [chr]
   rate = ((Kf * pNDC80_TTKa) - (Kr * NDC80_TTKa))
   with Kf = (kppKT * vcell_upscaling) s-1, Kr = 0 s-1
   in chr
74. NDC80:TTKa_phosalt_panCPCa: NDC80_TTKa [chr] <=> NDC80_pTTKa [chr]
   modifiers: CPCa [chr], H3_CPCa [chr], pH3_CPCa [chr], SGO1_CPCa [chr], pH2A_SGO1_CPCa [chr]
   rate = ((Vmax * NDC80_TTKa) / (Km + NDC80_TTKa))
   with Km = KmCPCsub uM, Vmax = (kcatCPCsub * (CPCa + (H3_CPCa * vcell_upscaling) + (pH3_CPCa * vcell_upscaling) + SGO1_CPCa + (pH2A_SGO1_CPCa * vcell_upscaling))) uM.s-1
   in chr
75. NDC80:pTTKa_dephos: NDC80_pTTKa [chr] => NDC80_TTKa [chr]
   rate = ((Kf * NDC80_pTTKa) - (Kr * NDC80_TTKa))
   with Kf = (kppKT * vcell_upscaling) s-1, Kr = 0 s-1
   in chr
76. NDC80:TTKa_phos_PLK1a: NDC80_TTKa [chr] <=> NDC80_pTTKa [chr]
   modifier: PLK1a [chr]
   rate = ((Vmax * NDC80_TTKa) / (Km + NDC80_TTKa))
   with Km = KmPLK1 uM, Vmax = (kcatPLK1 * PLK1a) uM.s-1
   in chr
77. pNDC80:pTTKa_dephos: pNDC80_pTTKa [chr] => NDC80_pTTKa [chr]
   rate = ((Kf * pNDC80_pTTKa) - (Kr * NDC80_pTTKa))
   with Kf = (kppKT * vcell_upscaling) s-1, Kr = 0 s-1
   in chr
78. pNDC80:pTTKa_dephosalt: pNDC80_pTTKa [chr] => pNDC80_TTKa [chr]
   rate = ((Kf * pNDC80_pTTKa) - (Kr * pNDC80_TTKa))
   with Kf = (kppKT * vcell_upscaling) s-1, Kr = 0 s-1
   in chr
79. pNDC80:TTKa_phos_panCPCa: pNDC80_TTKa [chr] <=> pNDC80_pTTKa [chr]
   modifiers: CPCa [chr], H3_CPCa [chr], pH3_CPCa [chr], SGO1_CPCa [chr], pH2A_SGO1_CPCa [chr]
   rate = ((Vmax * pNDC80_TTKa) / (Km + pNDC80_TTKa))
   with Km = KmCPCsub uM, Vmax = (kcatCPCsub * (CPCa + (H3_CPCa * vcell_upscaling) + (pH3_CPCa * vcell_upscaling) + SGO1_CPCa + (pH2A_SGO1_CPCa * vcell_upscaling))) uM.s-1
   in chr
80. pNDC80:TTKa_phos_PLK1a: pNDC80_TTKa [chr] <=> pNDC80_pTTKa [chr]
   modifier: PLK1a [chr]
   rate = ((Vmax * pNDC80_TTKa) / (Km + pNDC80_TTKa))
   with Km = KmPLK1 uM, Vmax = (kcatPLK1 * PLK1a) uM.s-1
   in chr
81. pNDC80:TTKi_phos_panCPCa: pNDC80_TTKi [chr] <=> pNDC80_pTTKi [chr]
   modifiers: CPCa [chr], H3_CPCa [chr], pH3_CPCa [chr], SGO1_CPCa [chr], pH2A_SGO1_CPCa [chr]
   rate = ((Vmax * pNDC80_TTKi) / (Km + pNDC80_TTKi))
   with Km = KmCPCsub uM, Vmax = (kcatCPCsub * (CPCa + (H3_CPCa * vcell_upscaling) + (pH3_CPCa * vcell_upscaling) + SGO1_CPCa + (pH2A_SGO1_CPCa * vcell_upscaling))) uM.s-1
   in chr
82. pNDC80:TTKi_phos_PLK1a: pNDC80_TTKi [chr] <=> pNDC80_pTTKi [chr]
   modifier: PLK1a [chr]
   rate = ((Vmax * pNDC80_TTKi) / (Km + pNDC80_TTKi))
   with Km = KmPLK1 uM, Vmax = (kcatPLK1 * PLK1a) uM.s-1
   in chr
83. NDC80:TTKa_phos_panCPCa: NDC80_TTKa [chr] => pNDC80_TTKa [chr]
   modifiers: CPCa [chr], H3_CPCa [chr], pH3_CPCa [chr], SGO1_CPCa [chr], pH2A_SGO1_CPCa [chr]
   rate = ((Vmax * NDC80_TTKa) / (Km + NDC80_TTKa))
   with Km = KmCPCsub uM, Vmax = (kcatCPCsub * (CPCa + (H3_CPCa * vcell_upscaling) + (pH3_CPCa * vcell_upscaling) + SGO1_CPCa + (pH2A_SGO1_CPCa * vcell_upscaling))) uM.s-1
   in chr
84. H3S10rep_phos_panCPCa: H3S10rep [chr] <=> pH3S10rep [chr]
   modifiers: CPCa [chr], H3_CPCa [chr], pH3_CPCa [chr], SGO1_CPCa [chr], pH2A_SGO1_CPCa [chr]
   rate = ((Vmax * H3S10rep) / (Km + H3S10rep))
   with Km = KmCPCsub uM, Vmax = (kcatCPCsub * (CPCa + (H3_CPCa * vcell_upscaling) + (pH3_CPCa * vcell_upscaling) + SGO1_CPCa + (pH2A_SGO1_CPCa * vcell_upscaling))) uM.s-1
   in chr
85. pH3S10rep_dephos: pH3S10rep [chr] => H3S10rep [chr]
   rate = ((Kf * pH3S10rep) - (Kr * H3S10rep))
   with Kf = (kpp * vcell_upscaling) s-1, Kr = 0 s-1
   in chr
86. pKNL1:bub1a_unbinding: pKNL1_bub1a [chr] => pKNL1 [chr]
   rate = ((Kf * pKNL1_bub1a) - (Kr * pKNL1))
   with Kf = ((kbind * Kd) * vcell_upscaling) s-1, Kr = 0 s-1, Kd = 0.2 uM
   in chr
87. H2A_phos_BUB1a:pknl1: H2A [chr] <=> pH2A [chr]
   modifiers: I [chr], BUB1a_pknl1 [chr]
   rate = ((Vmax * H2A) / (Km_app + H2A))
   with Km_app = (KmH2AH3 * (1.0 + (I / KiacH2A))) uM, Vmax = ((kcatH2AH3 * BUB1a_pknl1) * vcell_upscaling) uM.s-1
   in chr

Parameters
kpp = (kpp_ref * (0.5 + ((SGO1 + pH2A_SGO1 + pH2A_SGO1_CPCi + pH2A_SGO1_CPCa + SGO1_CPCi + SGO1_CPCa) / (SGO1 + pH2A_SGO1 + pH2A_SGO1_CPCi + pH2A_SGO1_CPCa + SGO1_CPCi + SGO1_CPCa + SGO1_ic)))) s-1; HASPIN_ic = (((HASPIN_copiespc * chrN_scaling) / avogadrosnumber) * (mol2umol / (has_vol * cum2liter))) uM; Dimmob = 0 um2.s-1; Dcyt = 1 um2.s-1; PLK1_ic = (((PLK1_copiespc * chrN_scaling) / avogadrosnumber) * (mol2umol / (cyt_vol * cum2liter))) uM; PLK1a_frac = 0.1; kcatCPC = 0.0205 s-1; KmCPC = 82.41 uM; kin_y1 = ((chrH * 0.5) - (kinH * 0.5)) um; chrH = 3.4 um; chrW = 1.3 um; kinH = 0.3 um
kinW = 0.075 um; Histone_ic = (max_nucleosome * 2.0 * nucleosome_acces * condensation_state) uM; kin_y2 = ((chrH * 0.5) + (kinH * 0.5)) um; L_kin_x2 = (x_mid - (KK_disSim / 2.0)) um; x_mid = (chrW / 2.0) um; KK_disRef = 0.575 um; R_kin_x1 = (x_mid + (KK_disSim / 2.0)) um; L_kin_x1 = (x_mid - (KK_disSim / 2.0) - kinW) um; R_kin_x2 = (x_mid + (KK_disSim / 2.0) + kinW) um; Histone_densadj = (KK_disRef / KK_disSim); Dslow_histones = (Da * alpha * ((t + t_step) ^ (alpha - 1.0))) um2.s-1; hasW = 0.1 um
hasH = chrH um; KK_disSim = 0.575 um; kbind = 0.2 uM-1.s-1; kppKT = (kpp_ref * (0.5 + ((SGO1 + pH2A_SGO1 + pH2A_SGO1_CPCi + pH2A_SGO1_CPCa + SGO1_CPCi + SGO1_CPCa) / (SGO1 + pH2A_SGO1 + pH2A_SGO1_CPCi + pH2A_SGO1_CPCa + SGO1_CPCi + SGO1_CPCa + SGO1_ic)))) s-1; KNL1_ic = ((KNL1_copiespc / avogadrosnumber) * (mol2umol / (chr_number * kin_vol * cum2liter))) uM; SGO1_ic = (((SGO1_copiespc * chrN_scaling) / avogadrosnumber) * (mol2umol / (cyt_vol * cum2liter))) uM; KdpH3 = 0.09 uM; CPC_ic = (((CPC_copiespc * chrN_scaling) / avogadrosnumber) * (mol2umol / (cyt_vol * cum2liter))) uM; kcisCPC = 1.07e-07 s-1; PLK1i_frac = (1.0 - PLK1a_frac); TTK_ic = (((TTK_copiespc * chrN_scaling) / avogadrosnumber) * (mol2umol / (cyt_vol * cum2liter))) uM; NDC80_ic = ((NDC80_copiespc / avogadrosnumber) * (mol2umol / (chr_number * kin_vol * cum2liter))) uM
KdNDC80TTK = 8.7 uM; phiNdc80 = 0.1; KdNDC80pTTK = 0.21 uM; kcisTTK = 5e-05 s-1; kcatTTK = 1.5833 s-1; KmTTK = 54 uM; TTKa_frac = 0.1; TTKi_frac = (1.0 - TTKa_frac); KdSgo1 = 0.0528 uM; chr_number = 46; vcell_depth = 1 um; kcatPLK1 = 12 s-1
KmPLK1 = 79 uM; BUB1_ic = (((BUB1_copiespc * chrN_scaling) / avogadrosnumber) * (mol2umol / (cyt_vol * cum2liter))) uM; KdpH2ASgo1 = 0.1 uM; KdH3 = 0.38 uM; t_step = 10 s; alpha = 0.5; Da = (0.001 * vcell_upscaling) um2; KiacH2A = (((KmH2AH3 * kbind) - kcatH2AH3) / kbind) uM; kcatH2AH3 = 1.71 s-1; I_arms = 0.6; I_cent = 0.1; Havail_arms = (1.0 - I_arms)
Havail_cent = (1.0 - I_cent); chr_vol = (3.1416 * ((chrW / 4.0) ^ 2.0) * chrH) um3; voxelL = 0.5 um; avogadrosnumber = 6.02214e+23 mol-1; mol2umol = 1e+06; cum2liter = 1e-15; CPC_copiespc = 399013; NDC80_copiespc = 292919; kinL = voxelL um; kin_vol = (kinH * (kinW * 2.0) * kinL) um3; KNL1_copiespc = 146459; BUB1_copiespc = 325994
SGO1_copiespc = 476121; TTK_copiespc = 149153; HASPIN_copiespc = 105676; hasL = voxelL um; has_vol = (hasH * hasW * hasL) um3; PLK1_copiespc = 1.30507e+06; max_nucleosome = 400 uM; nucleosome_acces = 0.15; L_has_x3 = (x_mid - (hasW / 2.0)) um; R_has_x4 = (x_mid + (hasW / 2.0)) um; kcatH3 = 0.467 s-1; condensation_state = 1
chrN_scaling = 0.00966955; cyt_vol = ((chrW * voxelL * chrH) - chr_vol) um3; CPCi_frac = (1.0 - CPCa_frac); kcatCPCsub = 0.7 s-1; KmCPCsub = 22.12 uM; kppCPC = 0.00063 s-1; kcatTTKsub = 0.0342 s-1; kmTTKsub = 19.2 uM; CPCa_frac = 0.6; Dslow_kt = (Da_kt * alpha_kt * ((t + t_step) ^ (alpha_kt - 1.0))) um2.s-1; alpha_kt = 0.5; Da_kt = (0.001 * vcell_upscaling) um2
KmH2AH3 = 10.4 uM; kpp_ref = 0.01 s-1; prebound_frac = (CPC_ic / (KdSgo1 + CPC_ic)); kcatplk1 = 1.5 s-1; Kmplk1 = 76 uM; vcell_upscaling = 24; vcell_downscaling = (1.0 / vcell_upscaling)